L-valine biosynthesis in Campylobacter lari (strain RM2100 / D67 / ATCC BAA-1060)

Class: Amino-acid biosynthesis

Sub-pathway: L-valine from pyruvate
Step 2 of 4: Ketol-acid reductoisomerase (NADP(+)), gene ilvC (Cla_0948), UniProt B9KCI3, EC 1.1.1.86
  (2R)-2,3-dihydroxy-3-methylbutanoate + NADP(+) = (2S)-2-acetolactate + NADPH + H(+) [RHEA:22068]
  (2R,3R)-2,3-dihydroxy-3-methylpentanoate + NADP(+) = (S)-2-ethyl-2-hydroxy-3-oxobutanoate + NADPH + H(+) [RHEA:13493]
  Cofactors: Mg(2+)
  Evidence for the pathway: by sequence model
Step 3 of 4: Dihydroxy-acid dehydratase, gene ilvD (Cla_1541), UniProt B9KE56, EC 4.2.1.9
  (2R)-2,3-dihydroxy-3-methylbutanoate => 3-methyl-2-oxobutanoate + H2O [RHEA:24809]
  (2R,3R)-2,3-dihydroxy-3-methylpentanoate => (S)-3-methyl-2-oxopentanoate + H2O [RHEA:27694]
  Cofactors: [2Fe-2S] cluster, Mg(2+)
  Evidence for the pathway: by sequence model
